A glycan

## Properties
* Mass: 3537.2
* Composition: (Gal)4 (GlcNAc)6 (Man)3 (Neu5Ac)4

The glycan described above: (Gal)4 (GlcNAc)6 (Man)3 (Neu5Ac)4
KEGG glycan G03723

## Cross-references
* CCSD
* GlyTouCan: G70927FR
* JCGGDB: JCGG-STR010397
